Possible Homo sapiens genes, matched automatically to the figure's text: PTEN, PIKFYVE, PTN

Caption: Pathways of PtdIns(3,4,5)P3synthesis. (A) Phosphatidylinositol (PtdIns) is the basic building block of phosphorylated phosphoinositides (PIs). The inositol head group can be phosphorylated in the 3-, 4- and 5-positions to generate derivatives of PtdIns, which are listed on the right. (B) Schematic for receptor-driven PtdIns (3,4,5)-trisphosphate (PtdIns(3,4,5)P3) production. Agonist stimulation (tyrosine kinase or G-protein-coupled receptors) activates class I PI 3-kinase to induce phosphorylation of PtdIns(4,5)P2 on the 3-position of the inositol group. (C) The proposed new pathway for PtdIns(3,4,5)P3 production in Schizosaccharomyces pombe. Fission yeast enzymes are shown in blue. Their mammalian counterparts are depicted in turquoise. PIP 5-K, phosphatidylinositol-4-phosphate 5-kinase; PTEN, phosphatase and tensin homologue.
Paper: Of yeast and men. Nullin Divecha, et al. EMBO Rep. 2004 Sep;5(9):865-866. PMC1299143, F1
Pathway figure: Pathways of PtdIns(3,4,5)P3synthesis
